Organism: Homo sapiens

Receptors in cell-cell communication lists:
SLC25A4 (ADP/ATP translocase 1): listed by MetaLinksDB; metabolite inhibition; score 940

Ligand: PC(18:0/18:0)